RHEA:43308: 1-hexadecanoyl-sn-glycerol + ATP = 1-hexadecanoyl-sn-glycero-3-phosphate + ADP + H(+)

Left side:
- 1-hexadecanoyl-sn-glycerol: CHEBI:75542; formula C19H38O4, charge 0; SMILES CCCCCCCCCCCCCCCC(=O)OC[C@@H](O)CO
- ATP [ATP(4−)]: CHEBI:30616; formula C10H12N5O13P3, charge -4; SMILES Nc1ncnc2c1ncn2[C@@H]1O[C@H](COP(=O)([O-])OP(=O)([O-])OP(=O)([O-])[O-])[C@@H](O)[C@H]1O
Right side:
- 1-hexadecanoyl-sn-glycero-3-phosphate [1-palmitoyl-sn-glycerol 3-phosphate(2−)]: CHEBI:57518; formula C19H37O7P, charge -2; SMILES CCCCCCCCCCCCCCCC(=O)OC[C@@H](O)COP(=O)([O-])[O-]
- ADP [ADP(3−)]: CHEBI:456216; formula C10H12N5O10P2, charge -3; SMILES Nc1ncnc2c1ncn2[C@@H]1O[C@H](COP(=O)([O-])OP(=O)([O-])[O-])[C@@H](O)[C@H]1O
- H(+) [hydron]: CHEBI:15378; formula H, charge 1; SMILES [H+]
Reaction SMILES (left to right): CCCCCCCCCCCCCCCC(=O)OC[C@@H](O)CO.NC1=NC=NC2=C1N=CN2[C@@H]1O[C@H](COP(=O)([O-])OP(=O)([O-])OP(=O)([O-])[O-])[C@@H](O)[C@H]1O>>CCCCCCCCCCCCCCCC(=O)OC[C@@H](O)COP(=O)([O-])[O-].NC1=NC=NC2=C1N=CN2[C@@H]1O[C@H](COP(=O)([O-])OP(=O)([O-])[O-])[C@@H](O)[C@H]1O.[H+]
Status: approved, chemically balanced.
Gene Ontology function: GO:0047620 acylglycerol kinase activity
Specific form of: a 1-acyl-sn-glycerol + ATP = a 1-acyl-sn-glycero-3-phosphate + ADP + H(+) (RHEA:33747)

Enzymes curated in Swiss-Prot (5 proteins, 5 organisms):
- Homo sapiens (Human): AGK, Acylglycerol kinase, mitochondrial (Q53H12; physiological direction left-to-right; experimental; PMID:15939762)
- Danio rerio (Zebrafish) (Brachydanio rerio): agk, Acylglycerol kinase, mitochondrial (Q7ZW00; physiological direction left-to-right; by similarity)
- Mus musculus (Mouse): Agk, Acylglycerol kinase, mitochondrial (Q9ESW4; physiological direction left-to-right; by similarity)
- Pongo abelii (Sumatran orangutan) (Pongo pygmaeus abelii): AGK, Acylglycerol kinase, mitochondrial (Q5RED7; physiological direction left-to-right; by similarity)
- Xenopus laevis (African clawed frog): agk, Acylglycerol kinase, mitochondrial (Q7ZYJ3; physiological direction left-to-right; by similarity)

Literature: PMID:15939762
